A microbial biotransformation rule
Aerobic Likelihood: Very unlikely
EAWAG-BBD Reaction(s):
- Fumarate ([O-]C(=O)\C=C\C([O-])=O) + n-Hexane => (1-Methylpentyl)succinate (CCCCC(C)C(CC([O-])=O)C([O-])=O); catalysed by (1-methylpentyl)succinate synthase (EC 4.1.99.-); reference: Wilkes H, Rabus R, Fischer T, Armstroff A, Behrends A, Widdel F. Arch Microbiol (2002) 177(3): 235-43.
Similarities:
bt0270: Aromatic methyl derivative + fumarate --> Aromatic methylsuccinate derivative

Rule bt0269: n-Hexane derivative -> (1-Methylpentyl)succinate derivative.